SNORD12B (Homo sapiens): relations recorded in Comparative Toxicogenomics Database

SNORD12B is affected by Lactic Acid [PMID 30851411]; benzo[a]pyrene [PMID 32234424]; versicolorin A [PMID 32106047].